Caption: Schematic of the reticuline biosynthetic pathway engineered in E. coli. Reticuline is synthesized from simple carbon sources (i.e., glucose or sucrose) via the sequential action of enzymes dTH2, DODC, MAO, NCS, 6OMT, CNMT, and 4′OMT. As an efflux transporter of reticuline, AtDTX1 was introduced in this reticuline-producing E. coli strain. 4a-H-BH4, 4a-hydroxytetrahydrobiopterin; AroGfbr, 2-dehydro-3-deoxyphosphoheptonate aldolase; BH4, tetrahydrobiopterin; BsMtrA, GTP cyclohydrolase I; CNMT, coclaurine N-methyltransferase; dTH2, tyrosine hydroxylase; DAHP, 3-deoxy-d-arabino-heptulosonate-7-phosphate; DODC, l-DOPA decarboxylase; E4P, d-erythrose 4-phosphate; F6P, d-fructose 6-phosphate; G3P, d-glyceraldehyde 3-phosphate; G6P, d-glucose 6-phosphate; Glc, glucose; H2–NPt–P3, 7,8-dihydroneopterin triphosphate; MAO, monoamine oxidase; 4′OMT, 3′-hydroxy-N-methyl-(S)-coclaurine 4′-O-methyltransferase; 6OMT, norcoclaurine 6-O-methyltransferase; PEP, phosphoenolpyruvate; P–H4–Pt, 6-pyruvoyltetrahydropterin; PpsA, phosphoenolpyruvate synthetase; PRE, prephenate; PYR, pyruvate; R5P, d-ribose 5-phosphate; RL5P, d-ribulose 5-phosphate; RnPTPS, 6-pyruvoyltetrahydropterin synthase; RnSPR, sepiapterin reductase; S7P, d-sedoheptulose 7-phosphate; SHK, shikimate; TktA, transketolase; TyrAfbr, chorismate mutase-prephenate dehydrogenase (feedback-resistant); and X5P, d-xylose 5-phosphate.
Paper: Transport engineering for improving the production and secretion of valuable alkaloids in Escherichia coli. Yasuyuki Yamada, et al. Metab Eng Commun. 2021 Dec;13:e00184. PMC8449128, F1
Pathway figure: Transport engineering for improving the production and secretion of valuable alkaloids in Escherichia coli
